ModelSEED biochemistry: EC 4.2.-

1 reactions.

RXN-9810.c (rxn28498): H2O + 2-trans-indole-3-butyryl-CoA <=> 3-hydroxy-indole-3-butyryl-CoA. EC 4.2.-.-